trans-Zeatin riboside
KEGG compound C16431

[Properties]
- Formula: C15H21N5O5
- Exact mass: 351.1543
- Mol weight: 351.36

[Reactions]
- Isopentenyl adenosine + [Reduced NADPH---hemoprotein reductase] + Oxygen <=> trans-Zeatin riboside + [Oxidized NADPH---hemoprotein reductase] + H2O (R08066)
- trans-Zeatin riboside <=> Dihydrozeatin riboside (R08067)
- trans-Zeatin riboside monophosphate + H2O <=> trans-Zeatin riboside + Orthophosphate (R08070)
- trans-Zeatin riboside + H2O <=> Zeatin + D-Ribose (R08073)

[Pathways]
- Zeatin biosynthesis (map00908)
- Biosynthesis of secondary metabolites (map01110)

[Cross-references]
- PubChem: 47205728
- ChEBI: 71693
- PDB-CCD: Q3V[PDBj]
- J-GLOBAL: J120.777F
